1,4-dihydroxy-2-naphthoate biosynthesis in Parabacteroides distasonis (strain ATCC 8503 / DSM 20701 / CIP 104284 / JCM 5825 / NCTC 11152)

Class: Quinol/quinone metabolism

Sub-pathway: 1,4-dihydroxy-2-naphthoate from chorismate
Step 2 of 7: 2-succinyl-5-enolpyruvyl-6-hydroxy-3-cyclohexene-1-carboxylate synthase, gene menD (BDI_1136), UniProt A6LB35, EC 2.2.1.9
  isochorismate + 2-oxoglutarate + H(+) = 5-enolpyruvoyl-6-hydroxy-2-succinyl-cyclohex-3-ene-1-carboxylate + CO2 [RHEA:25593]
  Cofactors: Mg(2+), Mn(2+), thiamine diphosphate
  Function: Catalyzes the thiamine diphosphate-dependent decarboxylation of 2-oxoglutarate and the subsequent addition of the resulting succinic semialdehyde-thiamine pyrophosphate anion to isochorismate to yield 2-succinyl-5-enolpyruvyl-6-hydroxy-3-cyclohexene-1-carboxylate (SEPHCHC).
  Evidence for the pathway: by sequence model
